Pathway figure: Back from the dead; the curious tale of the predatory cyanobacterium Vampirovibrio chlorellavorus
Paper: Back from the dead; the curious tale of the predatory cyanobacterium Vampirovibrio chlorellavorus. Rochelle M. Soo, et al. PeerJ. 2015;3:e968. PMC4451040, F2
Candidate Homo sapiens genes, from OCR of the figure and alias matching: APC, C6, KLHL27, CS, AEN

Caption: Metabolic predictions for V. chlorellavorus based on genes annotated by IMG/ER (). Solid and dashed lines represent single or multiple steps in a pathway respectively. Black ovals indicate substrates that enter the glycolysis pathway. Fermentation end-products are indicated as black rectangles. V. chlorellavorus is capable of oxidative phosphorylation as it contains a complete TCA cycle and electron transport chain. Biosynthetic products are shown in green (amino acids), red (co-factors and vitamins), purple (nucleotides), and orange (non-mevalonate pathway products). Serine (highlighted in blue) is not able to be synthesised and is presumably transported into the cell. ATP-binding cassette transporters are highlighted in yellow and permeases, pumps and transporters are highlighted in orange. The direction of substrate transport across the membrane is shown with arrows. Putatively highly expressed genes and complexes are bolded. V. chlorellavorus is missing all recognised photosynthesis genes including those for Photosystems I and II, chlorophyll and antennae proteins.
